EC 2.3.2.B13: ubiquitin transferase RING E3 (cullin-dependent) (BRENDA)
Reaction: S-ubiquitinyl-[cullin-RING-E3-ubiquitin-carrier protein]-L-cysteine + [acceptor protein]-L-lysine = [cullin-RING-E3-ubiquitin-carrier protein]-L-cysteine + N6-ubiquitinyl-[acceptor protein]-L-lysine
Class: Transferases > Acyltransferases > Aminoacyltransferases
Synonyms: CRL, Cul2 E3 ligase, cullin 2 E3 ubiquitin ligase, cullin-RING E3 ubiquitin ligase

Zhao, B.; Zhang, K.; Villhauer, E.; Bhuripanyo, K.; Kiyokawa, H.; Schindelin, H.; Yin, J. Phage display to identify Nedd8-mimicking peptides as inhibitors of the Nedd8 transfer cascade (2013), ChemBioChem, 14, 1323-1330.
Organisms: Homo sapiens
Natural substrates and products: S-ubiquitinyl-[cullin-RING-E3-ubiquitin-carrier protein]-L-cysteine + [acceptor protein]-L-lysine -> [cullin-RING-E3-ubiquitin-carrier protein]-L-cysteine + N6-ubiquitinyl-[acceptor protein]-L-lysine
Names used: CRL; cullin-RING E3 ubiquitin ligase

Nguyen, H.; Yang, H.; Fribourgh, J.; Wolfe, L.; Xiong, Y. Insights into cullin-RING E3 ubiquitin ligase recruitment: Structure of the VHL-EloBC-Cul2 complex (2015), Structure, 23, 441-449.
Organisms: Homo sapiens
Protein: VHL (P40337)
Natural substrates and products: S-ubiquitinyl-[cullin-RING-E3-ubiquitin-carrier protein]-L-cysteine + [acceptor protein]-L-lysine -> [cullin-RING-E3-ubiquitin-carrier protein]-L-cysteine + N6-ubiquitinyl-[acceptor protein]-L-lysine
Crystal structure: N-terminal domain in complex with von Hippel-Lindau tumor suppressor protein, elonhin B, and elongin C, hanging drop vapor diffusion method, using 5 M sodium formate as precipitant
Cloning: expressed in Escherichia coli BL21(DE3) cells
Purification: Ni-NTA column chromatography, glutatione S-transferase column chromatography, maltose binding protein-Trap column chromatography, anion exchange chromatorgaphy, and gel filtration
Names used: CRL; Cul2 E3 ligase; cullin 2 E3 ubiquitin ligase; cullin-RING E3 ubiquitin ligase